EC 3.4.23.51: HycI peptidase (BRENDA)
Reaction: This enzyme specifically removes a 32-amino acid peptide from the C-terminus of the precursor of the large subunit of hydrogenase 3 in Escherichia coli by cleavage at the C-terminal side of Arg537.
Class: Hydrolases > Acting on peptide bonds (peptidases) > Aspartic endopeptidases
Synonyms: HycE processing protein, HYCI, HycI endopeptidase
MetaCyc pathways: NiFe(CO)(CN)2 cofactor biosynthesis

Protein in Escherichia coli: hycI (P0AEV9) [Theodoratou 2000a, Theodoratou 2000b, Yang 2007, Theodoratou 2005, Maier 1996, Rossmann 1994, Rossmann 1995]
Natural substrates and products in Escherichia coli: precursor of the large subunit of hydrogenase 3 + H2O -> ? (HycI involved in the C-terminal processing of HycE, the large subunit of the hydrogenase 3 from Escherichia coli) [Theodoratou 2000a]; precursor of the large subunit of hydrogenase 3 + H2O -> ? (HycI is an endopeptidase that is responsible for the C-terminal cleavage of the large subunit of hydrogenase 3 in Escherichia coli (UniProt: A1AER2)) [Yang 2007]; precursor of the large subunit of hydrogenase 3 + H2O -> ? (the final step of maturation of [NiFe]-hydrogenases involves the activity of an endopeptidase which removes an oligopeptide from the C-terminus of the large subunit. The proteolytic maturation is followed by a conformational change, closing of the metal centre, its assembly with the small hydrogenase subunit and finally in the appearance of enzyme activity. HycI is specific for hydrogenase 3 maturation) [Theodoratou 2005]; precursor of the large subunit of hydrogenase 3 + H2O -> ? [Maier 1996]; precursor of the large subunit of hydrogenase 3 + H2O -> ? (i.e. HycE) [Rossmann 1995]
Substrates and products in Escherichia coli: precursor of the large subunit of hydrogenase 3 + H2O -> ? (HycI involved in the C-terminal processing of HycE (UniProt: A1AER2), the large subunit of the hydrogenase 3 from Escherichia coli. Mutational alteration of the amino acid residues neighbouring the cleavage site shows that proteolysis still occurs when chemically similar amino acids are exchanged. Processing is blocked in a variant in which the methionine at the C-terminal side is replaced by a glutamate residue. Truncation of the precursor from the C-terminal end renders variants amenable to maturation even when two-thirds of the extension are removed but abolishes proteolysis upon further deletion of a cluster of six basic amino acids. A construct in which the C-terminal extension from the large subunit of the hydrogenase 2 is fused to the mature part of the large subunit of hydrogenase 3 is neither processed by HycI nor by HybD, the endopeptidase specific for the large subunit of hydrogenase 2) [Theodoratou 2000a]; precursor of the large subunit of hydrogenase 3 + H2O -> ? (HycI is specific for hydrogenase 3 maturation) [Theodoratou 2000b, Theodoratou 2005]; precursor of the large subunit of hydrogenase 3 + H2O -> ? (i.e. hycE. Once the metallocenter [NiMeL] is formed in the HycE precursor, processing by HycI and assembly with the other Hyc subunits takes place) [Maier 1996]; precursor of the large subunit of hydrogenase 3 + H2O -> ? (cleavage occurs at the C-terminal side of the Arg537 (removal of a 32-amino acid peptide from the C-terminus). Nickel incorporation into the HYCE precursor is a prerequisite for processing) [Rossmann 1994]; precursor of the large subunit of hydrogenase 3 + H2O -> ? (i.e. HycE (UniProt: A1AER2). Cleavage of HycE is specific in that the maturation of the large subunits of hydrogenases 1 and 2 is not affected in strains lacking hycl) [Rossmann 1995]
Metals and ions in Escherichia coli: Cd2+ (conserved amino-acid residues involved in cadmium ligation in the crystal are essential for the endoproteolytic activity in HycI) [Theodoratou 2000b]; Ni2+ (the reaction requires nickel to be bound to the precursor and the protease does not have a function in nickel delivery to the substrate. Radioactive labelling of cells with 63Ni, devoid of endopeptidase, resolves several forms of the precursor which are possibly intermediates in the maturation pathway. The endopeptidase uses the metal in the large subunit of [NiFe]-hydrogenases as a recognition motif) [Theodoratou 2000b]; Ni2+ (HycI shows an open conformation at the putative nickel-binding site. Ni2+ has lower binding affinity with HycI than that of Cd2+, which is likely required for HycI to dissociate from HycE after the C-terminal processing) [Yang 2007]
Inhibitors (-) in Escherichia coli: not inhibited by phenylmethylsulfonyl fluoride, benzamidine or EDTA [Rossmann 1995]
Variants in Escherichia coli: D16N (no processing activity) [Theodoratou 2000b]; D62M (no processing activity) [Theodoratou 2000b]; D62N (no processing activity) [Theodoratou 2000b]; H90Q (some minor processing activity) [Theodoratou 2000b]
Subunits in Escherichia coli: monomer (1 * 17000) [Theodoratou 2005]
Molecular weight in Escherichia coli: 17000 Da (1 * 17000) [Theodoratou 2005]; 17000 Da (gel filtration) [Rossmann 1995]
Crystal structure in Escherichia coli: solution structure of Escherichia coli HycI determined by high resolution nuclear magnetic resonance spectroscopy. The overall structure is similar to the crystal structure of holo-HybD in the same family. HycI shows an open conformation at the putative nickel-binding site, whereas HybD adopts a closed conformation [Yang 2007]
Purification in Escherichia coli: purified endopeptidases HycI is devoid of metal [Theodoratou 2000b]; partial [Rossmann 1994]
Names used in Escherichia coli: HYCI [Theodoratou 2000a, Theodoratou 2000b, Yang 2007, Theodoratou 2005, Rossmann 1995]; HycE processing protein [Rossmann 1995]

Protein in Escherichia coli K-12: hycI (P0AEV9) [Kumarevel 2009]
Substrates and products in Escherichia coli K-12: precursor of the large subunit of hydrogenase 3 + H2O -> ? (the HycI endopeptidase is involved in the C-terminal processing of the large subunit of hydrogenase 3 (HycE)) [Kumarevel 2009]
Subunits in Escherichia coli K-12: monomer (1 * 17000, HycI exists as a monomer in solution, X-ray crystallography) [Kumarevel 2009]
Molecular weight in Escherichia coli K-12: 17000 Da [Kumarevel 2009]
pI in Escherichia coli K-12: 3.7 (calculated from amino acid sequence) [Kumarevel 2009]
Crystal structure in Escherichia coli K-12: sitting drop vapor diffusion method, using 28% (w/v) polyethylene glycol 400, 0.2 M CaCl2, and 0.1 M Na-HEPES (pH 7.5), at 20°C [Kumarevel 2009]
Purification in Escherichia coli K-12: HisTrap HP5 column chromatography, HiPrep column chromatography, and Superdex 200 gel filtration [Kumarevel 2009]
Names used in Escherichia coli K-12: HycI endopeptidase [Kumarevel 2009]

References:
[Theodoratou 2000a] Theodoratou, E.; Paschos, A.; Mintz-Weber, S.; Bock, A. Analysis of the cleavage site specificity of the endopeptidase involved in the maturation of the large subunit of hydrogenase 3 from Escherichia coli (2000), Arch. Microbiol., 173, 110-116.
[Theodoratou 2000b] Theodoratou, E.; Paschos, A.; Magalon, A.; Fritsche, E.; Huber, R.; Bock, A. Nickel serves as a substrate recognition motif for the endopeptidase involved in hydrogenase maturation (2000), Eur. J. Biochem., 267, 1995-1999.
[Yang 2007] Yang, F.; Hu, W.; Xu, H.; Li, C.; Xia, B.; Jin, C. Solution structure and backbone dynamics of an endopeptidase HycI from Escherichia coli: implications for mechanism of the [NiFe] hydrogenase maturation (2007), J. Biol. Chem., 282, 3856-3863.
[Theodoratou 2005] Theodoratou, E.; Huber, R.; Böck A. [NiFe]-Hydrogenase maturation endopeptidase: structure and function (2005), Biochem. Soc. Trans., 33, 108-111.
[Maier 1996] Maier, T.; Böck, A. Generation of active [NiFe] hydrogenase in vitro from a nickel-free precursor form (1996), Biochemistry, 35, 10089-10093.
[Rossmann 1994] Rossmann, R.M.; Sauter, M.; Lottspeich, F.; Böck, A. Maturation of the large subunit (HYCE) of Escherichia coli hydrogenase 3 requires nickel incorporation followed by C-terminal processing at Arg537 (1994), Eur. J. Biochem., 220, 377-384.
[Rossmann 1995] Rossmann, R.; Maier, T.; Lottspeich, F.; Boeck, A. Characterization of a protease from Escherichia coli involved in hydrogenase maturation (1995), Eur. J. Biochem., 227, 545-550 .
[Kumarevel 2009] Kumarevel, T.; Tanaka, T.; Bessho, Y.; Shinkai, A.; Yokoyama, S. Crystal structure of hydrogenase maturating endopeptidase HycI from Escherichia coli (2009), Biochem. Biophys. Res. Commun., 389, 310-314.